Kinase Activation Mechanisms in the Hippo Kinase Cascade
The Hippo Signaling Pathway in Development and Disease. Yonggang Zheng, et al. Dev Cell. ;50(3):264-282. PMC6748048, Figure 1

Hpo/MST is activated by Tao-1/TAOK-mediated phosphorylation or trans-autophosphorylation of its activation loop site (blue circles). Sav/SAV1 forms a heterotetramer with Hpo/MST to facilitate Hpo/MST activation and localization to the plasma membrane. Activated Hpo/MST then phosphorylates multiple sites (yellow circles) in its linker region. Binding of these phosphorylation sites by Mats/MOB1 helps recruit Wts/LATS to Hpo/MST. Hpo/MST then phosphorylates the HM of Wts/LATS to promote Wts/LATS autophosphorylation and activation. MAP4Ks function redundantly with Hpo/MST to phosphorylate the HM of Wts/LATS leading to its activation. Conversely, the linker phosphorylation sites of Hpo/MST recruit the STRIPAK PP2A phosphatase complex to dephosphorylate and inactivate Hpo/MST, therefore creating a negative feedback to restrict Hpo/MST activity. Upstream regulators such as KIBRA and Mer/NF2 facilitate the kinase cascade by recruiting Wts/LATS to the plasma membrane for its activation by Hpo/MST.

Text mining of the figure suggests these Homo sapiens genes: SAV1, NF2, FGFR1OP2, SLMAP, STRN
